Type: synthetic organic

Targets:
EPH receptor A1 [EPHA1] (inhibitor, inhibition; pIC50 5.6; human; PMID 23489211)
EPH receptor A2 [Epha2] (inhibitor, inhibition; pIC50 5.7; mouse; PMID 23489211)
EPH receptor A3 [Epha3] (inhibitor, inhibition; pIC50 5.6; mouse; PMID 23489211)
EPH receptor A4 [Epha4] (inhibitor, inhibition; pIC50 5.6; mouse; PMID 23489211)
EPH receptor A5 [Epha5] (inhibitor, inhibition; pIC50 5.6; rat; PMID 23489211)
EPH receptor A6 [Epha6] (inhibitor, inhibition; pIC50 5.8; mouse; PMID 23489211)
EPH receptor A7 [Epha7] (inhibitor, inhibition; pIC50 5.7; mouse; PMID 23489211)
EPH receptor A8 [Epha8] (inhibitor, inhibition; pIC50 5.8; mouse; PMID 23489211)
EPH receptor B1 [Ephb1] (inhibitor, inhibition; pIC50 5.4; rat; PMID 23489211)
EPH receptor B2 [Ephb2] (inhibitor, inhibition; pIC50 5.4; mouse; PMID 23489211)
EPH receptor B3 [Ephb3] (inhibitor, inhibition; pIC50 5.4; mouse; PMID 23489211)
EPH receptor B4 [Ephb4] (inhibitor, inhibition; pIC50 5.4; mouse; PMID 23489211)
EPH receptor B6 [Ephb6] (inhibitor, inhibition; pIC50 5.2; mouse; PMID 23489211)

Ligand: compound 20 [PMID: 23489211]